# Ragulator complex
Organism: Schizosaccharomyces pombe 972h-
Complex Portal accession: CPX-26528

Involved in amino acid sensing and activation of TORC1 (CPX-26512) promoting cell growth in response to growth factors, energy levels, and amino acids. Ragulator functions as a guanine nucleotide exchange factor activating the small Rag GTPase Gtr1-Gtr2 (CPX-26516).

Gene Ontology: TORC1 signaling (GO:0038202); Ragulator complex (GO:0071986); cellular response to amino acid stimulus (GO:0071230); guanyl-nucleotide exchange factor activity (GO:0005085)

Components:
- SPAC23D3.16 (Uncharacterized protein C23D3.16, UniProt C6Y4A8)
- SPBC29A10.17 (Uncharacterized protein C29A10.17, UniProt C6Y4C6)
- tam1 (Uncharacterized protein tam1, UniProt G2TRJ4)
- SPBC1778.05c (Uncharacterized protein C1778.05c, UniProt Q9Y7J2)

Evidence: biological system reconstruction evidence based on inference from background scientific knowledge used in manual assertion (ECO:0005547)
References: PMID 29199950, PMID 37453417